MNXR102462: Phenethylamine exchange

Reaction: 2-phenylethylamine (MNXM660) [side 1] = 2-phenylethylamine (MNXM660) [side 2]
Mass and charge balanced. Transport between compartments.

The same reaction in each source database:
- BiGG EX_peamn_e (Phenethylamine exchange): Phenethylamine [model boundary] = Phenethylamine [extracellular]
- BiGG PEAMNtex (Phenethylamine transport via diffusion (extracellular to periplasm)): Phenethylamine [periplasm] = Phenethylamine [extracellular]
- Rhea 29743: 2-phenylethylamine(in) = 2-phenylethylamine(out)
- ModelSEED rxn09080 (phenethylamine transport via diffusion (extracellular to periplasm); PEAMNtex; Phenethylamine transport in via proton symport; TRANS-RXN0-284.cp; phenethylamine transport via diffusion): Phenethylamine [inside] = Phenethylamine [outside]
- ModelSEED rxn11405 (Phenethylamine transport in via proton symport; TRANS-RXN0-284.cp; phenethylamine transport via diffusion): Phenethylamine [outside] = Phenethylamine [inside]
- ModelSEED rxn29152 (TRANS-RXN0-284.cp; Phenethylamine transport in via proton symport; phenethylamine transport via diffusion): Phenethylamine [outside] = Phenethylamine [inside]
- VMH PEAMNtex: 2-phenylethanamine [extracellular] => 2-phenylethanamine [periplasm]
